(Gal)1 (Glc)1 (LRha)1 (Man)1
KEGG glycan G08844

Properties:
- Mass: 650.6
- Composition: (Gal)1 (Glc)1 (LRha)1 (Man)1

Cross-references:
- CCSD
- GlyTouCan: G06094VH
- JCGGDB: JCGG-STR014295
